Protective mucosal immunity mediated by epithelial CD1d and IL-10
PMC4132962

Automatic matches of the figure's words to Homo sapiens gene names (unchecked): APC, STAT3, HSPH1, MICE
